tibolone
Danio rerio, Comparative Toxicogenomics Database, MeSH C027385

Tibolone results in increased expression of protein:
- cyp19a1b (PMID 27245768)
